# Parietal cortex
Organism: Homo sapiens
Source: UniProt tissue, tissue

Members (4):
- CLPB, NAALAD2, NPBWR2, SLC6A7